CCNA2 (Homo sapiens): relations recorded in PhosphoSitePlus

CCNA2 has its phosphorylation controlled by CDK2 [PMID 10652300, 28591578].